Organism: Mus musculus
Source: TRRUST v2
Content: regulatory links found by sentence-based text mining and checked by hand

Targets, direction not stated (1):
- Maoa (monoamine oxidase A): PMID 18439826

Transcription factor: Npas2 (neuronal PAS domain protein 2)
